Compound: Penitrem C
KEGG compound C20795

Properties:
  Formula: C37H44ClNO4
  Exact mass: 601.2959
  Mol weight: 602.20

Classification:
  Natural toxins > Fungal toxins > Mycotoxins > Indole diterpene alkaloids

Cross-references:
  CAS: 37318-84-6
  PubChem: 254741262
